A drug

## Properties
* Formula: C6346H9832N1720O2002S42
* Exact mass: 143510.8691
* Mol weight: 143599.10
* Type: Monoclonal antibody

## Efficacy
* Antineoplastic, Anti-TRAIL receptor 2 antibody

## Targets
* TNFRSF10B (TRAILR2, CD262)

This drug is Lexatumumab (USAN/INN).
KEGG drug D06611

## Classification
* Target-based classification of drugs > Cytokines and receptors > Cytokine receptors > Tumor necrosis factor receptors > TNFRSF10B (TRAILR2, CD262)

## Cross-references
* CAS: 845816-02-6
* PubChem: 47208262
* NIKKAJI: J2.677.509D
